Aminomethylbenzoic acid
KEGG drug D07568
Also called: p-Aminomethylbenzoic acid; Gumbix (TN)

Properties:
* Formula: C8H9NO2
* Exact mass: 151.0633
* Mol weight: 151.16

Efficacy:
* Antifibrinolytic, Plasmin inhibitor

Targets:
* Plasmin

Pathways of the targets:
* Complement and coagulation cascades (hsa04610)

Class:
* Blood modifier agent
* DG02016  Hemostatics
* DG02012  Antifibrinolytic
* DG01540  Plasmin inhibitor

Classification:
* Anatomical Therapeutic Chemical (ATC) classification > B BLOOD AND BLOOD FORMING ORGANS > B02 ANTIHEMORRHAGICS > B02A ANTIFIBRINOLYTICS > B02AA Amino acids > B02AA03 Aminomethylbenzoic acid
* Drug groups > Blood modifier agent > DG02016  Hemostatics > DG02012  Antifibrinolytic > DG01540  Plasmin inhibitor
* Target-based classification of drugs > Peptidases and inhibitors > Serine peptidases > Chymotrypsin family > Plasmin

Comment:
* ATC code: B02AA03

Cross-references:
* CAS: 56-91-7
* PubChem: 51091888
* PDB-CCD: 4AZ[PDBj]
* LigandBox: D07568
* NIKKAJI: J36.120H
